ZNF699 (zinc finger protein 699)
Homo sapiens, CollecTRI

Content: signed transcription factor to target gene interactions collected from curated and text-mined resources

Targets with no sign in the literature, counted as activated by default (55):
- ABCB1 (ATP binding cassette subfamily B member 1): ExTRI; PMID 22819965
- AFP (alpha fetoprotein): ExTRI; PMID 9178748
- AKT1 (AKT serine/threonine kinase 1): ExTRI; PMID 20956939
- ASCL1 (achaete-scute family bHLH transcription factor 1): ExTRI; PMID 15390277
- CCND2 (cyclin D2): ExTRI; PMID 21163924
- CDH1 (cadherin 1): ExTRI; PMID 24293545
- CDK2 (cyclin dependent kinase 2): ExTRI; PMID 20813185
- CHL1 (cell adhesion molecule L1 like): ExTRI; PMID 24086532
- CHMP4A (charged multivesicular body protein 4A): ExTRI; PMID 12167649
- CR1 (complement C3b/C4b receptor 1 (Knops blood group)): ExTRI; PMID 23129342
- CYP7A1 (cytochrome P450 family 7 subfamily A member 1): ExTRI; PMID 17920062
- DDX11 (DEAD/H-box helicase 11): ExTRI; PMID 24086532
- DNAJB1 (DnaJ heat shock protein family (Hsp40) member B1): ExTRI; PMID 24293545
- DSC1 (desmocollin 1): ExTRI; PMID 9774682
- EHD1 (EH domain containing 1): ExTRI; PMID 7851756
- ERBB2 (erb-b2 receptor tyrosine kinase 2): ExTRI; PMID 18946768
- ETS2 (ETS proto-oncogene 2, transcription factor): ExTRI; PMID 2216458
- FASLG (Fas ligand): ExTRI; PMID 11254606
- FGFR1 (fibroblast growth factor receptor 1): ExTRI; PMID 24588869
- FGFR3 (fibroblast growth factor receptor 3): ExTRI; PMID 22832356
- FLII (FLII actin remodeling protein): ExTRI; PMID 24632205
- GAD1 (glutamate decarboxylase 1): ExTRI; PMID 22832356
- GJA1 (gap junction protein alpha 1): ExTRI; PMID 22669741
- GPRASP1 (G protein-coupled receptor associated sorting protein 1): ExTRI; PMID 23046573
- GRPR (gastrin releasing peptide receptor): ExTRI; PMID 11292836
- HTR2C (5-hydroxytryptamine receptor 2C): ExTRI; PMID 22832356
- IDO1 (indoleamine 2,3-dioxygenase 1): ExTRI; PMID 8444884
- IGF1R (insulin like growth factor 1 receptor): ExTRI; PMID 20154720
- KRT14 (keratin 14): ExTRI; PMID 22832356
- KRT27 (keratin 27): ExTRI; PMID 19502792
- KRT9 (keratin 9): ExTRI; PMID 22832356, 24588869
- MAGI2 (membrane associated guanylate kinase, WW and PDZ domain containing 2): ExTRI; PMID 20956939
- MDM2 (MDM2 proto-oncogene): ExTRI; PMID 11714701, 20588255, 21422812
- MGMT (O-6-methylguanine-DNA methyltransferase): ExTRI; PMID 22246327
- MPZ (myelin protein zero): ExTRI; PMID 9847251
- MRPL41 (mitochondrial ribosomal protein L41): ExTRI; PMID 10777217
- MSTN (myostatin): ExTRI; PMID 23046573
- NOS2 (nitric oxide synthase 2): ExTRI; PMID 16414919, 22674257
- NOTCH1 (notch receptor 1): ExTRI; PMID 19098907
- PAM (peptidylglycine alpha-amidating monooxygenase): ExTRI; PMID 18584290
- PAX6 (paired box 6): ExTRI; PMID 9847251
- PDP1 (pyruvate dehydrogenase phosphatase catalytic subunit 1): ExTRI; PMID 20348229
- PF4 (platelet factor 4): ExTRI; PMID 12732210
- PPM1E (protein phosphatase, Mg2+/Mn2+ dependent 1E): ExTRI; PMID 22832356
- PSEN1 (presenilin 1): ExTRI; PMID 17489097
- PTEN (phosphatase and tensin homolog): ExTRI; PMID 18055759, 20956939, 21637289, 22700976, 22810004, 23125220, 23287862, 24141770
- RASSF1 (Ras association domain family member 1): ExTRI; PMID 16936726, 22246327
- REC114 (REC114 meiotic recombination protein): ExTRI; PMID 12815105
- RNF123 (ring finger protein 123): ExTRI; PMID 21422812
- SLC25A5 (solute carrier family 25 member 5): ExTRI; PMID 23738017
- SRL (sarcalumenin): ExTRI; PMID 12496184
- SST (somatostatin): ExTRI; PMID 23738017
- STMN1 (stathmin 1): ExTRI; PMID 16299528
- SYNJ1 (synaptojanin 1): ExTRI; PMID 24216511
- TOMM70 (translocase of outer mitochondrial membrane 70): ExTRI; PMID 22832356
